Pathway modulated by miR-21 in Thp-1 cells progressing through the cell cycle
miR-21-5p promotes cell proliferation by targeting BCL11B in Thp-1 cells. Liang Zhang, et al. Oncol Lett. 2021 Feb;21(2):119. PMC7751453, F5

Schematic representation of the pathway modulated by miR-21 in Thp-1 cells progressing through the cell cycle. miR-21-5p targets BCL11B, which might modulate the cell cycle effectors Chk1 and MDM2. BCL11B binds to the human MDM2-P2 promoter and inhibits MDM2 expression. MDM2 inhibits the tumor suppressor proteins p53 and Rb, which promotes cell arrest in the G1 phase. Besides, BCL11B promotes the activation of the cell cycle checkpoint kinase Chk1, which leads to arrest of the cell cycle at the S phase by Cdc25A phosphorylation. miR, microRNA; BCL11B, B-cell lymphoma/leukaemia 11B; Rb, retinoblastoma protein; Chk1, checkpoint kinase 1; MDM2, murine doubleminute 2.

Automatic matches of the figure's words to Homo sapiens gene names (unchecked): CHEK1, TP53, MDM2, BCL11B
